aloesone biosynthesis II

Source: MetaCyc pathway diagram

Identifier: PWY-6310

Processes:
1. 6 H+ + 7 malonyl-CoA => 7 coenzyme A + heptaketide pyrone + 7 CO2 + H2O
   catalysed by: aloesone synthase
2. heptaketide pyrone => heptaketide pyrone intermediate
3. H+ + heptaketide pyrone intermediate => aloesone + CO2
4. aloesone + D-glucopyranose => aloesin + H+ + H2O
5. 5 H+ + 6 malonyl-CoA => hexaketide pyrone + H2O + 6 CO2 + 6 coenzyme A
   catalysed by: aloesone synthase
6. hexaketide pyrone + D-glucopyranose => aloenin
